RHEA:22620: tryptophan 2'-dioxygenase

Enzyme classification: EC 1.13.99.3, tryptophan 2'-dioxygenase
Equation: L-tryptophan + O2 + H(+) = 3-indoleglycolaldehyde + NH4(+) + CO2
Participants:
- L-tryptophan [L-tryptophan zwitterion]: CHEBI:57912; formula C11H12N2O2, charge 0; SMILES [NH3+][C@@H](Cc1c[nH]c2ccccc12)C(=O)[O-]
- O2 [dioxygen]: CHEBI:15379; formula O2, charge 0; SMILES O=O
- H(+) [hydron]: CHEBI:15378; formula H, charge 1; SMILES [H+]
- 3-indoleglycolaldehyde: CHEBI:15976; formula C10H9NO2, charge 0; SMILES O=CC(O)c1c[nH]c2ccccc12
- NH4(+) [ammonium]: CHEBI:28938; formula H4N, charge 1; SMILES [NH4+]
- CO2 [carbon dioxide]: CHEBI:16526; formula CO2, charge 0; SMILES O=C=O
Reaction SMILES (left to right): [NH3+][C@@H](CC1=CNC2=C1C=CC=C2)C(=O)[O-].O=O.[H+]>>[H]C(=O)C(O)C1=CNC2=C1C=CC=C2.[H][N+]([H])([H])[H].O=C=O
Status: approved, chemically balanced.
Gene Ontology function: GO:0050360 tryptophan 2'-dioxygenase activity
Cross-references: MetaCyc TRYPTOPHAN-2-DIOXYGENASE-RXN; KEGG R00681

Literature: PMID:15995, PMID:15994
